Plin4 (MGI:MGI:1929709)
Organism: Mus musculus
Type: Gene Ontology causal activity model

Other statements:
- Plin4 (located in plasma membrane) [direct assay: PMID 9624692]